Curated chemical-gene interactions, Comparative Toxicogenomics Database
Organism: organism not stated

Interactions in context:
- EDN1 protein results in increased abundance of the compound (PMID 19948983)
- the compound analog binds to and results in decreased activity of OGA protein (PMID 18721751)

Compound: Acetylglucosamine (MeSH D000117)
